Type: protein
Organism: Homo sapiens

Targets:
1. [this protein] is a component of Nucleolar ribonuclease P complex (complex). PMID 30454648
2. [this protein] is a component of Ribonuclease MRP complex (complex). PMID 40413743

Regulator: RPP25
Identifier: Q9BUL9
Protein name: Ribonuclease P protein subunit p25